Disease: Omsk hemorrhagic fever
KEGG disease H00416
Category: Viral infectious disease

Omsk hemorrhagic fever is an acute viral disease that was found in Omsk, west Siberia in Russia. The disease presents with fever, headache, nausea, severe muscle pain, cough, and moderately severe hemorrhagic manifestations. Dermacentor reticulatus ticks are the main vector of Omsk hemorrhagic fever virus, but people are mainly infected after contact with infected muskrats (Ondatra zibethicus).

Pathogens:
Omsk hemorrhagic fever virus

Parent group:
Arthropod-borne viral fever

Classification:
Human diseases in ICD-11 classification > 01 Certain infectious or parasitic diseases > Certain arthropod-borne viral fevers > 1D4A  Omsk haemorrhagic fever
Genome-based classification of infectious diseases > Viral infections > Infections caused by +ssRNA viruses
Infectious diseases by law in Japan [br08406.html]
Specified pathogens by law in Japan [br08416.html]

Comment:
Vector: Dermacentor reticulatus (tick)

Cross-references:
ICD-11: 1D4A
MeSH: D006481

References:
Ruzek D et al. Omsk haemorrhagic fever. Lancet 376:2104-13 (2010) doi:10.1016/S0140-6736(10)61120-8
Gould EA and Solomon T. Pathogenic flaviviruses. Lancet 371:500-9 (2008) doi:10.1016/S0140-6736(08)60238-X
